FANCA (Fanconi anemia, complementation group A)
Signalling relations curated in SPIKE. Organism: Homo sapiens.

Member of: FANC(A-B-C-E-F-G-L-M) (complex)
Upstream: ATM regulates (effect not stated) FANCA by phosphorylation [Matsuoka 2007, PMID 17525332]
Upstream: EP400 activates (+) FANCA by transcription regulation [Mattera 2010, PMID 20548951]
Upstream: ATR activates (+) FANCA by phosphorylation [Collins 2008, PMID 19109555]
Interacts with: FYN [PMID 17474147]; NCOA1 [PMID 17474147]; SLK [PMID 17474147]; GRB2 [PMID 17474147]; FAAP100 (IP) [PMID 17396147]; PIK3R1 [PMID 17474147]; PLCG1 [PMID 17474147]; SWI/SNF (Y2H) [PMID 11726552]; SMARCA4 (IP) [PMID 11726552]; SRC [PMID 17474147]; SPTAN1 [PMID 10551855, 20658648]; SNX5 (IP) [PMID 16189514]; CRK [PMID 17474147]; NCK1 [PMID 17474147]; BRCA1 (IP) [PMID 12354784, 16713569]; FANCE (Y2H) [PMID 12093742, 17145710]; FANCF (Y2H) [PMID 17145710]; FANCG (IP) [PMID 10373536, 12649160, 15138265, 16189514]; FANCC (IP) [PMID 9742112, 16189514]; AHSA1 [PMID 17474147]